Ligand: CD200
Organism: Homo sapiens
Protein name: OX-2 membrane glycoprotein

Receptors in cell-cell communication lists:
CD200R1 (Cell surface glycoprotein CD200 receptor 1): listed by CellChatDB v2, CellPhoneDB v5, CellTalkDB, Cellinker (via LIANA), ConnectomeDB2025, ICELLNET v2, LIANA consensus, LRdb, NicheNet v1, NicheNet v2, connectomeDB2020; CD200 signalling; cell-cell contact; ligand-receptor; plasma membrane ligand; predicted; PMID 22020332, 15187158, 23602662, 23691022, 2020332
CD200R1L (Cell surface glycoprotein CD200 receptor 2): listed by ConnectomeDB2025, LIANA consensus, NicheNet v1, NicheNet v2, connectomeDB2020; plasma membrane ligand; inferred from the human pair; predicted; PMID 15187158, 19283782, 23691022
HCRTR2 (Orexin receptor type 2): listed by NicheNet v1; predicted